# ASH2L-KDM6B-KDM6B-WDR5 complex

Organism: Homo sapiens
Source: CORUM
Cell line: HEK293 cells
Purification: coimmunoprecipitation
Reference: PMID 17825402

Subunits (4):
- ASH2L (ASH2 like, histone lysine methyltransferase complex subunit): Set1/Ash2 histone methyltransferase complex subunit ASH2
- KDM6B (lysine demethylase 6B): Lysine-specific demethylase 6B
- RBBP5 (RB binding protein 5, histone lysine methyltransferase complex subunit): Retinoblastoma-binding protein 5
- WDR5 (WD repeat domain 5): WD repeat-containing protein 5
